Pathway: glutathione biosynthesis
Organism: Pseudomonas syringae pv. tomato (strain ATCC BAA-871 / DC3000)

Class: Sulfur metabolism

Sub-pathway: glutathione from L-cysteine and L-glutamate
Step 1 of 2: Glutamate--cysteine ligase, gene gshA (PSPTO_0325), UniProt Q88AR1, EC 6.3.2.2
  L-cysteine + L-glutamate + ATP = gamma-L-glutamyl-L-cysteine + ADP + phosphate + H(+) [RHEA:13285]
  Evidence for the pathway: by sequence model
Step 2 of 2: Glutathione synthetase, gene gshB (PSPTO_5035), UniProt Q87VA4, EC 6.3.2.3
  gamma-L-glutamyl-L-cysteine + glycine + ATP = glutathione + ADP + phosphate + H(+) [RHEA:13557]
  Cofactors: Mg(2+), Mn(2+)
  Evidence for the pathway: by sequence model
